Organism: Homo sapiens
Source: miRTarBase
Content: experimentally tested microRNA to target interactions; genes are those of the organism named

Weak evidence from HITS-CLIP, PMID 19536157 (10):
- GRAMD2B (GRAM domain containing 2B)
- MYLK (myosin light chain kinase)
- IL5 (interleukin 5)
- ATP6V1C1 (ATPase H+ transporting V1 subunit C1)
- TTC39C (tetratricopeptide repeat domain 39C)
- CYBRD1 (cytochrome b reductase 1)
- CENPH (centromere protein H)
- CDC42BPA (CDC42 binding protein kinase alpha)
- SCOC (short coiled-coil protein)
- SMU1 (SMU1 DNA replication regulator and spliceosomal factor)

Weak evidence from HITS-CLIP, PMID 21572407 (1):
GLRX2

Weak evidence from HITS-CLIP, PMID 23313552 (10):
CENPL, CRNKL1, E2F2, FKBP15, GNG12, LSM3, NECAB1, PAK2, TES, WNK1

Weak evidence from HITS-CLIP, PMID 23706177 (1):
DIP2A

Weak evidence from HITS-CLIP, PMID 23824327 (69):
- FAM216B (family with sequence similarity 216 member B)
- NIBAN1 (niban apoptosis regulator 1)
- CFAP65 (cilia and flagella associated protein 65)
- HNRNPDL (heterogeneous nuclear ribonucleoprotein D like)
- PDE1A (phosphodiesterase 1A)
- IFNB1 (interferon beta 1)
- EXOC5 (exocyst complex component 5)
- TESPA1 (thymocyte expressed, positive selection associated 1)
- DEPTOR (DEP domain containing MTOR interacting protein)
- CCDC71L (coiled-coil domain containing 71 like)
- MMUT (methylmalonyl-CoA mutase)
- FEM1B (fem-1 homolog B)
- ZDHHC23 (zDHHC palmitoyltransferase 23)
- AP5M1 (adaptor related protein complex 5 subunit mu 1)
- BRPF3 (bromodomain and PHD finger containing 3)
- ZNF426 (zinc finger protein 426)
- PAK3 (p21 (RAC1) activated kinase 3)
- MVK (mevalonate kinase)
- SLC19A3 (solute carrier family 19 member 3)
- CEP85L (centrosomal protein 85L)
- ZDHHC21 (zDHHC palmitoyltransferase 21)
- AMOTL2 (angiomotin like 2)
- TMEM59 (transmembrane protein 59)
- DNAJC21 (DnaJ heat shock protein family (Hsp40) member C21)
- SLC38A9 (solute carrier family 38 member 9)
- KIT (KIT proto-oncogene, receptor tyrosine kinase)
- MAP3K2 (mitogen-activated protein kinase kinase kinase 2)
- CAPN7 (calpain 7)
- RLIG1 (RNA 5'-phosphate and 3'-OH ligase 1)
- KDSR (3-ketodihydrosphingosine reductase)
- RCAN1 (regulator of calcineurin 1)
- ARK2C (arkadia (RNF111) C-terminal like ring finger ubiquitin ligase 2C)
- POFUT4 (protein O-fucosyltransferase 4)
- MOSMO (modulator of smoothened)
- SPOP (speckle type BTB/POZ protein)
- POLR1A (RNA polymerase I subunit A)
- CXCL5 (C-X-C motif chemokine ligand 5)
- SLC35E2A (solute carrier family 35 member E2A (pseudogene))
- XKR4 (XK related 4)
- GPR151 (G protein-coupled receptor 151)
- TCF7L2 (transcription factor 7 like 2)
- HAPSTR1 (HUWE1 associated protein modifying stress responses)
- HAS2 (hyaluronan synthase 2)
- OTUD7B (OTU deubiquitinase 7B)
- CPT1B (carnitine palmitoyltransferase 1B)
- EHD4 (EH domain containing 4)
- GATAD1 (GATA zinc finger domain containing 1)
- TRAPPC4 (trafficking protein particle complex subunit 4)
- C1GALT1 (core 1 synthase, glycoprotein-N-acetylgalactosamine 3-beta-galactosyltransferase 1)
- C19orf44 (chromosome 19 open reading frame 44)
- TRAFD1 (TRAF-type zinc finger domain containing 1)
- TIGAR (TP53 induced glycolysis regulatory phosphatase)
- ADCYAP1R1 (ADCYAP receptor type I)
- SZRD1 (SUZ RNA binding domain containing 1)
- LSM8 (LSM8 homolog, U6 small nuclear RNA associated)
- PCLAF (PCNA clamp associated factor)
- LRRC4 (leucine rich repeat containing 4)
- EMC3 (ER membrane protein complex subunit 3)
- ODF4 (outer dense fiber of sperm tails 4)
- YIPF6 (Yip1 domain family member 6)
- TIGD2 (tigger transposable element derived 2)
- ZNF573 (zinc finger protein 573)
- MON1B (MON1 vesicular trafficking associated B)
- NOX5 (NADPH oxidase 5)
- NHLRC2 (NHL repeat containing 2)
- TACC1 (transforming acidic coiled-coil containing protein 1)
- HEPHL1 (hephaestin like 1)
- GALM (galactose mutarotase)
- PPIL2 (peptidylprolyl isomerase like 2)

Weak evidence from HITS-CLIP, PMID 27418678 (3):
HSD17B12 EIF2AK2 CNKSR2

Weak evidence from PAR-CLIP, HITS-CLIP, PMID 21572407 (1):
BCL2L11

Weak evidence from PAR-CLIP, PMID 20371350 (14):
VIM SETD5 RAMAC DNAJC10 PEG10 PAFAH1B2 U2AF2 ELAVL1 ARL5B STRBP ALKBH5 ACTB MOCS2 AAK1

Weak evidence from PAR-CLIP, PMID 21572407 (18):
- AGO3 (argonaute RISC catalytic component 3)
- ARHGAP12 (Rho GTPase activating protein 12)
- BDP1 (BDP1 general transcription factor IIIB subunit)
- CCND2 (cyclin D2)
- CFAP97D1 (CFAP97 domain containing 1)
- CLSPN (claspin)
- DCTN6 (dynactin subunit 6)
- ELAVL2 (ELAV like RNA binding protein 2)
- FAR2 (fatty acyl-CoA reductase 2)
- FBXO28 (F-box protein 28)
- GATA6 (GATA binding protein 6)
- IRF2BP2 (interferon regulatory factor 2 binding protein 2)
- JAZF1 (JAZF zinc finger 1)
- LMNB2 (lamin B2)
- PAIP1 (poly(A) binding protein interacting protein 1)
- PTPDC1 (protein tyrosine phosphatase domain containing 1)
- SPRED3 (sprouty related EVH1 domain containing 3)
- TSPAN12 (tetraspanin 12)

Weak evidence from PAR-CLIP, PMID 22012620 (22):
- ACVR1C (activin A receptor type 1C)
- ALAD (aminolevulinate dehydratase)
- CCNL2 (cyclin L2)
- CMTM6 (CKLF like MARVEL transmembrane domain containing 6)
- DST (dystonin)
- EDIL3 (EGF like and discoidin domains 3)
- ERBB3 (erb-b2 receptor tyrosine kinase 3)
- FRK (fyn related Src family tyrosine kinase)
- FSIP2 (fibrous sheath interacting protein 2)
- H2BC5 (H2B clustered histone 5)
- H3C6 (H3 clustered histone 6)
- L3MBTL2 (L3MBTL histone methyl-lysine binding protein 2)
- MRPS10 (mitochondrial ribosomal protein S10)
- NUDT21 (nudix hydrolase 21)
- POU5F1B (POU class 5 homeobox 1B)
- RPS4Y1 (ribosomal protein S4 Y-linked 1)
- SEC22C (SEC22 homolog C, vesicle trafficking protein)
- SEPTIN2 (septin 2)
- SGCD (sarcoglycan delta)
- TMEM119 (transmembrane protein 119)
- USP48 (ubiquitin specific peptidase 48)
- WAPL (WAPL cohesin release factor)

Weak evidence from PAR-CLIP, PMID 22100165 (9):
- AVPR1A (arginine vasopressin receptor 1A)
- GABRB2 (gamma-aminobutyric acid type A receptor subunit beta2)
- JAG1 (jagged canonical Notch ligand 1)
- LIMD1 (LIM domain containing 1)
- MAPT (microtubule associated protein tau)
- TAB2 (TGF-beta activated kinase 1 (MAP3K7) binding protein 2)
- TENM4 (teneurin transmembrane protein 4)
- TNFSF15 (TNF superfamily member 15)
- ZNF770 (zinc finger protein 770)

Weak evidence from PAR-CLIP, PMID 22291592 (6):
BTG3, EXOC8, POLR1F, TGFBR1, TMED7, TMEM67

Weak evidence from PAR-CLIP, PMID 23446348 (9):
DCTN4 EIF1AX PITX3 SPRED1 DEPDC1 CTDSPL PRKAA1 PRDX3 ASH2L

Weak evidence from PAR-CLIP, PMID 23592263 (7):
ATG9A, BTF3L4, CALCR, KIAA1614, MMS22L, QRSL1, SPATA13

Weak evidence from PAR-CLIP, PMID 23708386 (2):
- EDN3 (endothelin 3)
- PRDM5 (PR/SET domain 5)

Weak evidence from PAR-CLIP, PMID 24398324 (2):
- EPHA2 (EPH receptor A2)
- HNRNPC (heterogeneous nuclear ribonucleoprotein C)

Weak evidence from PAR-CLIP, PMID 26701625 (4):
- AGO2 (argonaute RISC catalytic component 2)
- CCSER2 (coiled-coil serine rich protein 2)
- ZNF319 (zinc finger protein 319)
- RGP1 (RGP1 partner of RAB6A GEF complex)

Weak evidence from PAR-CLIP, PMID 27292025 (9):
- ZNF669 (zinc finger protein 669)
- ZMYM4 (zinc finger MYM-type containing 4)
- MACC1 (MET transcriptional regulator MACC1)
- BTG2 (BTG anti-proliferation factor 2)
- HOXA11 (homeobox A11)
- MRPL50 (mitochondrial ribosomal protein L50)
- PLA2G12A (phospholipase A2 group XIIA)
- LNPK (lunapark, ER junction formation factor)
- DTL (denticleless E3 ubiquitin protein ligase adapter)

microRNA: hsa-miR-8063
